Caption: Interplay between HOG1 and the RTG pathway in osmoadaptation. Hog1 is activated by osmostress to promote glycerol biosynthesis as a rapid and transient cellular stress response. Intracellular glycerol accumulation is controlled by its own synthesis and by the aquaglyceroporin Fps1p. RTG signaling is activated in a later phase, as determined by CIT2 up-regulation, to sustain mitochondrial function and metabolic homeostasis for cellular adaptation.
Paper: RTG Signaling Sustains Mitochondrial Respiratory Capacity in HOG1-Dependent Osmoadaptation. Nicoletta Guaragnella, et al. Microorganisms. 2021 Sep;9(9):1894. PMC8466848, F7
Pathway figure: RTG Signaling Sustains Mitochondrial Respiratory Capacity in HOG1-Dependent Osmoadaptation
